Organism: Homo sapiens
Source: DIANA-TarBase

Experimentally supported targets (68):
- ADCYAP1 (adenylate cyclase activating polypeptide 1)
- AMPD3 (adenosine monophosphate deaminase 3)
- ARF1 (ARF GTPase 1)
- BCS1L (BCS1 ubiquinol-cytochrome c reductase complex chaperone)
- CLDN1 (claudin 1)
- CLPTM1L (CLPTM1 like)
- CNPPD1 (cyclin Pas1/PHO80 domain containing 1)
- COL4A2 (collagen type IV alpha 2 chain)
- DDX6 (DEAD-box helicase 6)
- DENND5B (DENN domain containing 5B)
- DMXL2 (Dmx like 2)
- DTX3 (deltex E3 ubiquitin ligase 3)
- EFR3A (EFR3 homolog A)
- EML2 (EMAP like 2)
- FAM177A1 (family with sequence similarity 177 member A1)
- GIGYF1 (GRB10 interacting GYF protein 1)
- GLO1 (glyoxalase I)
- GLRX5 (glutaredoxin 5)
- HOMER2 (homer scaffold protein 2)
- INHBA (inhibin subunit beta A)
- IPO7 (importin 7)
- KMT2B (lysine methyltransferase 2B)
- KMT2C (lysine methyltransferase 2C)
- LIN7C (lin-7 cell polarity scaffold C)
- MAFG (MAF bZIP transcription factor G)
- MDM4 (MDM4 regulator of p53)
- MED28 (mediator complex subunit 28)
- MFSD1 (major facilitator superfamily domain containing 1)
- MLEC (malectin)
- MOK (MOK protein kinase)
- MORF4L2 (mortality factor 4 like 2)
- MPDZ (multiple PDZ domain crumbs cell polarity complex component)
- MTTP (microsomal triglyceride transfer protein)
- NCAM1 (neural cell adhesion molecule 1)
- NFKBIZ (NFKB inhibitor zeta)
- NIPSNAP3B (nipsnap homolog 3B)
- NMD3 (NMD3 ribosome export adaptor)
- PELI2 (pellino E3 ubiquitin protein ligase family member 2)
- PHYHIPL (phytanoyl-CoA 2-hydroxylase interacting protein like)
- PPP2CA (protein phosphatase 2 catalytic subunit alpha)
- RIF1 (replication timing regulatory factor 1)
- RNF216 (ring finger protein 216)
- RPL7 (ribosomal protein L7)
- SDCBP (syndecan binding protein)
- SEC24A (SEC24 homolog A, COPII component)
- SF1 (splicing factor 1)
- SMURF1 (SMAD specific E3 ubiquitin protein ligase 1)
- SPIRE2 (spire type actin nucleation factor 2)
- SURF4 (surfeit 4)
- TENT4B (terminal nucleotidyltransferase 4B)
- TFRC (transferrin receptor)
- TMED4 (transmembrane p24 trafficking protein 4)
- TMEM167A (transmembrane protein 167A)
- TMEM87A (transmembrane protein 87A)
- TNRC6B (trinucleotide repeat containing adaptor 6B)
- TOMM70 (translocase of outer mitochondrial membrane 70)
- TRIO (trio Rho guanine nucleotide exchange factor)
- UHMK1 (U2AF homology motif kinase 1)
- USF3 (upstream transcription factor family member 3)
- USP2 (ubiquitin specific peptidase 2)
- UTP14A (UTP14A small subunit processome component)
- VCPIP1 (valosin containing protein interacting protein 1)
- ZBTB39 (zinc finger and BTB domain containing 39)
- ZDHHC17 (zDHHC palmitoyltransferase 17)
- ZFP30 (ZFP30 zinc finger protein)
- ZNF483 (zinc finger protein 483)
- ZNF618 (zinc finger protein 618)
- ZSWIM6 (zinc finger SWIM-type containing 6)

microRNA: hsa-miR-548ap-3p
